Pathway: D-ribose degradation
Organism: Saccharomyces cerevisiae (strain ATCC 204508 / S288c) (Baker's yeast)

Class: Carbohydrate metabolism

Sub-pathway: D-ribose 5-phosphate from beta-D-ribopyranose
Step 2 of 2: Ribokinase, gene RBK1 (YCR036W), UniProt P25332, EC 2.7.1.15
  D-ribose + ATP = D-ribose 5-phosphate + ADP + H(+) [RHEA:13697]
  Cofactors: Mg(2+)
  Regulation: Activated by a monovalent cation that binds near, but not in, the active site. The most likely occupant of the site in vivo is potassium. Ion binding induces a conformational change that may alter substrate affinity.
  Location: Cytoplasm. Nucleus
  Function: Catalyzes the phosphorylation of ribose at O-5 in a reaction requiring ATP and magnesium. The resulting D-ribose-5-phosphate can then be used either for sythesis of nucleotides, histidine, and tryptophan, or as a component of the pentose phosphate pathway.
  Evidence for the pathway: by sequence model
